pinolenate and coniferonate biosynthesis

Organisms with evidence: Chlamydomonas reinhardtii
Source: PlantCyc 17.0

Steps:
1. a [glycerolipid]-α-linolenate + 2 ferrocytochrome b5 + dioxygen + 2 H+ => a [glycerolipid]-coniferonate + 2 ferricytochrome b5 + 2 H2O (EC 1.14.19.12; RXN-13857)
   enzyme: α-linolenate 5-desaturase [Chlamydomonas reinhardtii], encoded by DES; evidence: PMID 16267098. Note: The 5-desaturase enzyme that introduces the double bond at the 5th position of pinolenate and coniferonate has been characterized from Chlamydomonas reinhardtii. Expression of the cDNA in yeast, followed by feeding the substrate fatty acids linoleate and α-linolenate, led to production of pinolenate and coniferonate, respectively (which were incorporated into phosphatidylcholines in the transformed yeast). Interestingly, when supplying the substrate fatty acids (11Z,14Z)-icosa-11,14-dienoate and (11Z,14Z,17Z)-icosa-11,14,17-trienoate to the recombinant yeast, the enzyme acted as a 7-desaturase, producing 20:3 Δ(7,11,14) and 20:4 Δ(7,11,14,17) fatty acids, respectively. This indicates that the enzyme is an ω-13 desaturase, introducing the new double bond at a position 13 carbon atoms away from the methyl end of the fatty acid. The 7-desaturase activity was 5-10 fold lower than 5-desaturase activity. The enzyme contains a cytochrome b5 domain at the N-terminal, which acts as the direct electron donor to the desaturase active site. desaturase activity.
2. a [glycerolipid]-linoleate + 2 ferrocytochrome b5 + dioxygen + 2 H+ => a [glycerolipid]-pinolenate + 2 ferricytochrome b5 + 2 H2O (EC 1.14.19.12; RXN-13858)
   enzyme: linoleate 5-desaturase [Chlamydomonas reinhardtii], encoded by DES; evidence: PMID 16267098. Note: The 5-desaturase enzyme that introduces the double bond at the 5th position of pinolenate and coniferonate has been characterized from Chlamydomonas reinhardtii. Expression of the cDNA in yeast, followed by feeding the substrate fatty acids linoleate and α-linolenate, led to production of pinolenate and coniferonate, respectively (which were incorporated into phosphatidylcholines in the transformed yeast). Interestingly, when supplying the substrate fatty acids (11Z,14Z)-icosa-11,14-dienoate and (11Z,14Z,17Z)-icosa-11,14,17-trienoate to the recombinant yeast, the enzyme acted as a 7-desaturase, producing 20:3 Δ(7,11,14) and 20:4 Δ(7,11,14,17) fatty acids, respectively. This indicates that the enzyme is an ω-13 desaturase, introducing the new double bond at a position 13 carbon atoms away from the methyl end of the fatty acid. The 7-desaturase activity was 5-10 fold lower than 5-desaturase activity. The enzyme contains a cytochrome b5 domain at the N-terminal, which acts as the direct electron donor to the desaturase active site. desaturase activity.

Genes (1): DES

Identifier: PWY-7152
Pathway class: Polyunsaturated Fatty Acid Biosynthesis
Expected taxonomic range: Viridiplantae
References: PMID 16267098

Summary:
Pinolenic acid (18:3 Δ5,9,12) and coniferonic acid" (18:4 Δ5,9,12,15) are Δ5-unsaturated bismethylene-interrupted fatty acids, commonly found in pine seed oil. These fatty acids are also found in the unicellular green algae Chlamydomonas reinhardtii. Like other fatty acids, pinolenate and coniferonate do not occur in the cell in their free form. Rather, they are incorporated into lipids. In Chlamydomonas reinhardtii they are found in betaine lipids and phosphatidylethanolamine. The 5-desaturase enzyme that introduces the double bond at the 5th position of pinolenate and coniferonate has been characterized from Chlamydomonas reinhardtii [PMID 16267098]. Expression of the cDNA in yeast, followed by feeding the substrate fatty acids linoleate and α-linolenate, led to production of pinolenate and coniferonate, respectively (which were incorporated into phosphatidylcholines in the transformed yeast). Interestingly, when supplying the substrate fatty acids (11Z,14Z)-icosa-11,14-dienoate and (11Z,14Z,17Z)-icosa-11,14,17-trienoate to the recombinant yeast, the enzyme acted as a 7-desaturase, producing 20:3 Δ(7,11,14) and 20:4 Δ(7,11,14,17) fatty acids, respectively. This indicates that the enzyme is an ω-13 desaturase, introducing the new double bond at a position 13 carbon atoms away from the methyl end of the fatty acid [PMID 16267098]. Expressing the Chlamydomonas 5-desaturase in tobacco resulted in a high level (up to 45% of total fatty acids) accumulation of PA and CA, indicating of a large scale production potential.
